MNXR171796: reaction in the MetaNetX namespace

Reaction: choline sulfate (MNXM1364530) + NADPH (MNXM738702) = NADP(+) (MNXM5) + 1-hydroxy-3-{[2-(1,1-dimethylallyl)-indol-3-yl]methyl}-4H,6H,7H,8H-pyrrolo[1,2-a]pyrazine (MNXM748064)
Not balanced or not checked.

The same reaction in each source database:
- MetaCyc RXN-22949: 1-hydroxy-3-{[2-(1,1-dimethylallyl)-indol-3-yl]methyl}-4H,6H,7H,8H-pyrrolo[1,2-a]pyrazine + NADP+ <= 1-hydroxy-3-{[2-(1,1-dimethylallyl)-indol-3-yl]methyl}-6H,7H,8H-5lambda5-pyrrolo[1,2-a]pyrazine + NADPH + 2 H+
- Rhea 62300: 1-hydroxy-3-{[2-(1,1-dimethylallyl)-indol-3-yl]methyl}-6H,7H,8H-5lambda(5)-pyrrolo[1,2-a]pyrazine + NADPH + H(+) = 1-hydroxy-3-{[2-(1,1-dimethylallyl)-indol-3-yl]methyl}-4H,6H,7H,8H-pyrrolo[1,2-a]pyrazine + NADP(+)
